RFXAP (Homo sapiens): relations recorded in Comparative Toxicogenomics Database
Gene-to-gene relations here were derived automatically, often by joining two papers through a shared chemical. They need not mean that one gene acts on the other.

RFXAP has its expression controlled by NOG [PMID 27188386].
RFXAP is affected by 2,3,7,8-tetrachlorodibenzodioxine [PMID 20106945, 21632981, 33387578]; 4-\{[(5,5,8,8-tetramethyl-5,6,7,8-tetrahydronaphthalen-2-yl)carbonyl]amino\}benzoic acid [PMID 16982809]; CGP 52608 [PMID 28238834]; N(alpha)-methyl-L-tryptophan [PMID 31054353]; Nicotine [PMID 12588870]; Rosiglitazone [PMID 16982809]; acetaldehyde [PMID 23416264]; all-trans-retinoic acid [PMID 33167477]; atrazine [PMID 22378314]; benzo[a]pyrene [PMID 20106945, 21632981, 27901495]; bisphenol A [PMID 31601247]; caffeine [PMID 35688186]; cisplatin [PMID 27392435]; copper(II) sulfate [PMID 19549813]; curcumin [PMID 17999991]; cyclosporin A [PMID 19770486, 25562108]; dorsomorphin [PMID 27188386]; formaldehyde [PMID 20655997]; fulvestrant [PMID 31601247]; hydrogen peroxide [PMID 20044591]; iron dichloride [PMID 35984750]; leflunomide [PMID 28988120]; methylmercury chloride [PMID 28001369]; quercetin [PMID 21632981]; sunitinib [PMID 31533062].
RFXAP is affected by trichostatin A [PMID 26272509, 27188386]; urethane [PMID 28818685]; valproic acid [PMID 23179753, 27188386].
RFXAP is in a complex with RORA.